Organism: Homo sapiens

Regulation collected from pathway and interaction resources:
1. FOXP3 (Forkhead box protein P3) regulates transcription of [this gene product] [HTRIdb; PMID 20554955]

Intercellular roles and location: intracellular, secreted

Target: OAF
Identifier: Q86UD1
Protein name: Out at first protein homolog